Automatic matches of the figure's words to Homo sapiens gene names (unchecked): FZD4, WNT10B, AXIN1, FZD1, WNT7B, WNT16, WNT11, WNT2B, FZD8, WNT9A, FZD6, TCF7L1, WNT6, WNT7A, WNT8A, FZD7, CTNNB1, WNT4, WNT1, WNT8B, FZD9, FZD5, FZD3, AXIN2, TCF7, WNT9B, WNT10A, GSK3B, CSNK1A1, TCF7L2, WNT5A, WNT3, WNT2, FZD10, GSK3A, WNT3A, RNF146, FZD2, WNT5B, LEF1

Caption: Roles of tankyrase‐dependent poly(ADP‐ribosyl)ation (PARylation) in Wnt/β‐catenin signalling. (A) Under basal Wnt/β‐catenin signalling conditions, PARylation by tankyrase limits the levels of AXIN. Following PARylation, AXIN is ubiquitylated by RNF146 and targeted for proteasomal degradation. (B) Upon Wnt stimulation, PARylated AXIN is stabilized. PARylation facilitates AXIN interaction with LRP5/6 in Wnt signalosomes. Note that AXIN, Dishevelled and tankyrase polymerize and APC dimerizes, and that this is a mechanistically important aspect of the dynamic signalling complexes (Fiedler et al., ; Kunttas‐Tatli et al., ; Mariotti et al., ). For simplicity, proteins are shown as monomers; higher‐order stoichiometry and multivalency are not reflected in the diagrams and nomenclature does not consider multiple paralogues of pathway components.
Paper: Regulation of Wnt/β‐catenin signalling by tankyrase‐dependent poly(ADP‐ribosyl)ation and scaffolding. Laura Mariotti, et al. Br J Pharmacol. 2017 Dec;174(24):4611-4636. PMC5727255, F1
Pathway figure: Roles of tankyrase‐dependent poly(ADP‐ribosyl)ation (PARylation) in Wnt/B‐catenin signalling
